Target: hsa-miR-493-3p
Organism: Homo sapiens
Identifier: MIMAT0003161

Regulation collected from pathway and interaction resources:
- SNAI1 (Zinc finger protein SNAI1) represses transcription of hsa-miR-493-3p [TransmiR; PMID 27956702]